naphthacene
Danio rerio, Comparative Toxicogenomics Database, MeSH C487736

Naphthacene results in increased expression of mRNA:
- cyp1a (PMID 17112560)
